[molybdopterin-synthase sulfur-carrier protein]-C-terminal Gly-NH-CH2-C(O)SH (cpd42252) in ModelSEED biochemistry

Formed in:
- Donor-H2 + S-sulfanyl-L-cysteinyl-[cysteine desulfurase] + [molybdopterin-synthase sulfur-carrier protein]-C-terminal Gly-Gly-AMP <=> AMP + H+ + Sulfur-Acceptors + L-cysteinyl-[cysteine desulfurase] + [molybdopterin-synthase sulfur-carrier protein]-C-terminal Gly-NH-CH2-C(O)SH (rxn52658)
Consumed in:
- H2O + cyclic pyranopterin phosphate + 2 [molybdopterin-synthase sulfur-carrier protein]-C-terminal Gly-NH-CH2-C(O)SH <=> 4 H+ + Molybdopterin + 2 [molybdopterin-synthase sulfur-carrier protein]-C-terminal Gly-Gly (rxn49766)